Candidate Homo sapiens genes, from OCR of the figure and alias matching: IL33, NLRP3, STAT3

Caption: Interleukin- and NLRP3-mediated mechanisms in postoperative neuroinflammation and cognitive impairment. Anesthesia and surgery upregulate IL-6, IL-1β, IL-17A, and NLRP3 while downregulating IL-33, engaging distinct receptor pathways to disrupt BBB integrity, activate p-STAT3 signaling, impair synaptic homeostasis, and induce neuronal degeneration. BMMs infiltration into the hippocampus promotes IL-6 elevation, sustaining neuroinflammation. IL-17A suppresses tight junction proteins and elevates MMP-2/9, leading to BBB leakage. IL-33 regulates synaptic plasticity via microglial modulation, with bidirectional effects depending on surgical context. IL-1β from microglia-derived exosomes directly drives neuronal and synaptic loss. NLRP3 inflammasome activation triggers caspase-1–dependent maturation of IL-1β/IL-18 and pyroptosis, amplified by peripheral immune cell infiltration, contributing to postoperative cognitive deficits
Paper: Perioperative neurocognitive disorders: Advances in molecular mechanisms and bioactive molecules. Liwei Mao, et al. Ageing Res Rev. 2025 Dec;112(NA). PMC12825322, F2
Pathway figure: Interleukin- and NLRP3-mediated mechanisms in postoperative neuroinflammation and cognitive impairment
